BOL3 (SGD:S000000044)
Organism: Saccharomyces cerevisiae S288C
Type: Gene Ontology causal activity model

Annotated activities:
- BOL3 has no recorded molecular function [no data found: GO_REF:0000015]
- BOL3 acts in protein maturation [physical interaction: PMID 27532773]
Other statements:
- BOL3 (located in mitochondrial matrix) [direct assay: PMID 27532772]